 (MetaCyc pathway class)

ModelSEED biochemistry holds 7 reactions in this class.

Broader classes: Polyprenyl Biosynthesis; Cofactor, Prosthetic Group, Electron Carrier, and Vitamin Biosynthesis

Pathways whose reactions all fall in this class (3):
- farnesylcysteine salvage pathway (4 reactions)
- geranyl diphosphate biosynthesis (1 reactions)
- trans, trans-farnesyl diphosphate biosynthesis (3 reactions)